A drug

## Properties
Formula: C20H24N2O2. 2H2O. HCl
Exact mass: 396.1816
Mol weight: 396.91

## Efficacy
Antimalarial

## Metabolism
Enzyme: CYP3A4
Transporter: ABCB1

## Class
Metabolizing enzyme substrate
DG01633  CYP3A/CYP3A4 substrate
DG02913  CYP3A4 substrate
Transporter substrate
DG01665  ABCB1 substrate

The drug described above: Quinine hydrochloride hydrate (JP19)
KEGG drug D02261
Also called: Quinine hydrochloride dihydrate

## Classification
Anatomical Therapeutic Chemical (ATC) classification > P ANTIPARASITIC PRODUCTS, INSECTICIDES AND REPELLENTS > P01 ANTIPROTOZOALS > P01B ANTIMALARIALS > P01BC Methanolquinolines > P01BC01 Quinine
Drug groups > Metabolizing enzyme substrate > DG01633  CYP3A/CYP3A4 substrate > DG02913  CYP3A4 substrate > DG01019  Quinine
Drug groups > Transporter substrate > DG01665  ABCB1 substrate > DG01019  Quinine
Antimicrobials > Antiparasitics > Antmalarials > Methanolquinoline
Drugs listed in the Japanese Pharmacopoeia > Chemicals
Drug metabolizing enzymes and transporters [br08309.html] > Drug metabolizing enzymes
Drug metabolizing enzymes and transporters [br08309.html] > Drug transporters

## Comment
Methanolquinoline
ATC code: P01BC01
Chemical structure group: DG01019
Product (DG01019): D02262<US>
Product (mixture): D08810<JP>

## Cross-references
CAS: 6119-47-7
PubChem: 7849320
LigandBox: D02261
J-GLOBAL: J237.482J
